# (Glc)3
KEGG glycan G03501

[Properties]
Mass: 504.4
Composition: (Glc)3

[Cross-references]
CCSD
GlyTouCan: G20789WJ
JCGGDB: JCGG-STR025227
